Organism: Homo sapiens
Location: Cell membrane; Single-pass type I membrane protein; Cell junction; desmosome
General function: Involved in calcium ion binding
Specific function: Component of intercellular desmosome junctions. Involved in the interaction of plaque proteins and intermediate filaments mediating cell-cell adhesion
Domains: Cadherin (PF00028), Cadherin_C (PF01049)

Associated metabolites
Calcium

Gene Ontology
Component: cell part; membrane; plasma membrane
Function: ion binding; cation binding; metal ion binding; binding; calcium ion binding
Process: cellular process; cell adhesion; cell-cell adhesion; homophilic cell adhesion

References
PMID 19159218, PMID 19349973, PMID 15489334, PMID 18669648, PMID 19690332, PMID 18691976, PMID 17081983, PMID 16335952, PMID 19534553, PMID 16212419, PMID 12754519, PMID 18678517, PMID 8143788, PMID 1935985, PMID 16773573

Protein: Desmoglein-2 (gene DSG2, UniProt Q14126, HMDBP07659, locus 18q12.1); also called Cadherin family member 5, HDGC